Reaction: Met-Gln-Tyr [side 1] = Met-Gln-Tyr [side 2]
Mass and charge balanced. Transport between compartments.
Compounds:
- Met-Gln-Tyr (MNXM744795; chebi:160682), C19H28N4O6S, charge 0, SMILES CSCC[C@H](N)C(=O)N[C@@H](CCC(N)=O)C(=O)N[C@@H](CC1=CC=C(O)C=C1)C(=O)O

The same reaction in each source database:
- BiGG: Methionyl-Glutaminyl-Tyrosine [model boundary] = Methionyl-Glutaminyl-Tyrosine [extracellular]

Names: Exchange of MetGlntyr

Source identifiers: BiGG EX_metglntyr_e
MetaNetX MNXR156924
